mono-(2-ethylhexyl)phthalate (part 8 of 11)
Mus musculus, Comparative Toxicogenomics Database, MeSH C016599

- [mono-(2-ethylhexyl)phthalate co-treated with Tretinoin] results in decreased expression of RNF112 mRNA (PMID 36189433)
- [mono-(2-ethylhexyl)phthalate co-treated with Tretinoin] results in decreased expression of RNF152 mRNA (PMID 36189433)
- [mono-(2-ethylhexyl)phthalate co-treated with Tretinoin] results in decreased expression of RNF207 mRNA (PMID 36189433)
- [mono-(2-ethylhexyl)phthalate co-treated with Tretinoin] results in increased expression of RNF222 mRNA (PMID 36189433)
- [monoethyl phthalate co-treated with mono-(2-ethylhexyl)phthalate co-treated with monobutyl phthalate co-treated with monoisononylphthalate co-treated with mono-isobutyl phthalate co-treated with mono-benzyl phthalate] affects the expression of ROBO1 mRNA (PMID 39752319)
- [mono-(2-ethylhexyl)phthalate co-treated with Tretinoin] results in decreased expression of ROBO2 mRNA (PMID 36189433)
- [monoethyl phthalate co-treated with mono-(2-ethylhexyl)phthalate co-treated with monobutyl phthalate co-treated with monoisononylphthalate co-treated with mono-isobutyl phthalate co-treated with mono-benzyl phthalate] affects the expression of ROBO2 mRNA (PMID 39752319)
- [mono-(2-ethylhexyl)phthalate co-treated with Tretinoin] results in decreased expression of RORB mRNA (PMID 36189433)
- [mono-(2-ethylhexyl)phthalate co-treated with Tretinoin] results in decreased expression of RPH3A mRNA (PMID 36189433)
- [monoethyl phthalate co-treated with mono-(2-ethylhexyl)phthalate co-treated with monobutyl phthalate co-treated with monoisononylphthalate co-treated with mono-isobutyl phthalate co-treated with mono-benzyl phthalate] affects the expression of RPL18A mRNA (PMID 39752319)
- [monoethyl phthalate co-treated with mono-(2-ethylhexyl)phthalate co-treated with monobutyl phthalate co-treated with monoisononylphthalate co-treated with mono-isobutyl phthalate co-treated with mono-benzyl phthalate] affects the expression of RPL23A mRNA (PMID 39752319)
- [mono-(2-ethylhexyl)phthalate co-treated with Tretinoin] results in increased expression of RPL3L mRNA (PMID 36189433)
- [monoethyl phthalate co-treated with mono-(2-ethylhexyl)phthalate co-treated with monobutyl phthalate co-treated with monoisononylphthalate co-treated with mono-isobutyl phthalate co-treated with mono-benzyl phthalate] affects the expression of RPL7 mRNA (PMID 39752319)
- [monoethyl phthalate co-treated with mono-(2-ethylhexyl)phthalate co-treated with monobutyl phthalate co-treated with monoisononylphthalate co-treated with mono-isobutyl phthalate co-treated with mono-benzyl phthalate] affects the expression of RPLP0 mRNA (PMID 39752319)
- [mono-(2-ethylhexyl)phthalate co-treated with Tretinoin] results in decreased expression of RPRML mRNA (PMID 36189433)
- [monoethyl phthalate co-treated with mono-(2-ethylhexyl)phthalate co-treated with monobutyl phthalate co-treated with monoisononylphthalate co-treated with mono-isobutyl phthalate co-treated with mono-benzyl phthalate] affects the expression of RPS19 mRNA (PMID 39752319)
- [monoethyl phthalate co-treated with mono-(2-ethylhexyl)phthalate co-treated with monobutyl phthalate co-treated with monoisononylphthalate co-treated with mono-isobutyl phthalate co-treated with mono-benzyl phthalate] affects the expression of RPS20 mRNA (PMID 39752319)
- epigallocatechin gallate inhibits the reaction [mono-(2-ethylhexyl)phthalate results in increased phosphorylation of RPS6 protein] (PMID 37286014)
- [mono-(2-ethylhexyl)phthalate co-treated with Tretinoin] results in decreased expression of RRAD mRNA (PMID 36189433)
- [mono-(2-ethylhexyl)phthalate co-treated with Tretinoin] results in increased expression of RSG1 mRNA (PMID 36189433)
- [mono-(2-ethylhexyl)phthalate co-treated with Tretinoin] results in decreased expression of RSPH1 mRNA (PMID 36189433)
- [mono-(2-ethylhexyl)phthalate co-treated with Tretinoin] results in decreased expression of RTL3 mRNA (PMID 36189433)
- [mono-(2-ethylhexyl)phthalate co-treated with Tretinoin] results in decreased expression of RTN4R mRNA (PMID 36189433)
- [mono-(2-ethylhexyl)phthalate co-treated with Tretinoin] results in decreased expression of RUFY4 mRNA (PMID 36189433)
- [mono-(2-ethylhexyl)phthalate co-treated with Tretinoin] results in increased expression of RUNX1 mRNA (PMID 36189433)
- Lithium Chloride affects the reaction [mono-(2-ethylhexyl)phthalate affects the reaction [[Dexamethasone co-treated with Ascorbic Acid co-treated with beta-glycerophosphoric acid] affects the expression of RUNX2 protein]] (PMID 28921615)
- mono-(2-ethylhexyl)phthalate affects the reaction [[Dexamethasone co-treated with Ascorbic Acid co-treated with beta-glycerophosphoric acid] affects the expression of RUNX2 mRNA] (PMID 28921615)
- mono-(2-ethylhexyl)phthalate affects the reaction [[Dexamethasone co-treated with Ascorbic Acid co-treated with beta-glycerophosphoric acid] affects the expression of RUNX2 protein] (PMID 28921615)
- [monoethyl phthalate co-treated with mono-(2-ethylhexyl)phthalate co-treated with monobutyl phthalate co-treated with monoisononylphthalate co-treated with mono-isobutyl phthalate co-treated with mono-benzyl phthalate] affects the expression of S100B mRNA (PMID 39752319)
- [mono-(2-ethylhexyl)phthalate co-treated with Tretinoin] results in increased expression of SAMD5 mRNA (PMID 36189433)
- [monoethyl phthalate co-treated with mono-(2-ethylhexyl)phthalate co-treated with monobutyl phthalate co-treated with monoisononylphthalate co-treated with mono-isobutyl phthalate co-treated with mono-benzyl phthalate] affects the expression of SASS6 mRNA (PMID 39752319)
- [mono-(2-ethylhexyl)phthalate co-treated with Tretinoin] results in increased expression of SBK3 mRNA (PMID 36189433)
- [Genistein co-treated with mono-(2-ethylhexyl)phthalate] results in increased expression of SCARB1 mRNA (PMID 27181934)
- mono-(2-ethylhexyl)phthalate results in decreased expression of and results in decreased methylation of SCARB1 mRNA (PMID 31875672)
- [Diethylhexyl Phthalate results in increased abundance of mono-(2-ethylhexyl)phthalate] which results in increased expression of SCD1 mRNA (PMID 38730545)
- [mono-(2-ethylhexyl)phthalate co-treated with Tretinoin] results in increased expression of SCIN mRNA (PMID 36189433)
- [mono-(2-ethylhexyl)phthalate co-treated with Tretinoin] results in decreased expression of SCN10A mRNA (PMID 36189433)
- [mono-(2-ethylhexyl)phthalate co-treated with Tretinoin] results in increased expression of SCN3B mRNA (PMID 36189433)
- [mono-(2-ethylhexyl)phthalate co-treated with Tretinoin] results in decreased expression of SCT mRNA (PMID 36189433)
- [mono-(2-ethylhexyl)phthalate co-treated with Tretinoin] results in increased expression of SCUBE2 mRNA (PMID 36189433)
- [monoethyl phthalate co-treated with mono-(2-ethylhexyl)phthalate co-treated with monobutyl phthalate co-treated with monoisononylphthalate co-treated with mono-isobutyl phthalate co-treated with mono-benzyl phthalate] affects the expression of SEC61B mRNA (PMID 39752319)
- [monoethyl phthalate co-treated with mono-(2-ethylhexyl)phthalate co-treated with monobutyl phthalate co-treated with monoisononylphthalate co-treated with mono-isobutyl phthalate co-treated with mono-benzyl phthalate] affects the expression of SEC61G mRNA (PMID 39752319)
- [mono-(2-ethylhexyl)phthalate co-treated with Tretinoin] results in decreased expression of SEL1L3 mRNA (PMID 36189433)
- [monoethyl phthalate co-treated with mono-(2-ethylhexyl)phthalate co-treated with monobutyl phthalate co-treated with monoisononylphthalate co-treated with mono-isobutyl phthalate co-treated with mono-benzyl phthalate] affects the expression of SEMA3D mRNA (PMID 39752319)
- [mono-(2-ethylhexyl)phthalate co-treated with Tretinoin] results in decreased expression of SEMA3G mRNA (PMID 36189433)
- [monoethyl phthalate co-treated with mono-(2-ethylhexyl)phthalate co-treated with monobutyl phthalate co-treated with monoisononylphthalate co-treated with mono-isobutyl phthalate co-treated with mono-benzyl phthalate] affects the expression of SEMA3G mRNA (PMID 39752319)
- [mono-(2-ethylhexyl)phthalate co-treated with Tretinoin] results in increased expression of SEPT12 mRNA (PMID 36189433)
- [mono-(2-ethylhexyl)phthalate co-treated with Tretinoin] results in decreased expression of SERPINA12 mRNA (PMID 36189433)
- [mono-(2-ethylhexyl)phthalate co-treated with Tretinoin] results in decreased expression of SERPINA16 mRNA (PMID 36189433)
- [mono-(2-ethylhexyl)phthalate co-treated with Tretinoin] results in decreased expression of SERPINA3A mRNA (PMID 36189433)
- [mono-(2-ethylhexyl)phthalate co-treated with Tretinoin] results in decreased expression of SERPINA5 mRNA (PMID 36189433)
- [mono-(2-ethylhexyl)phthalate co-treated with Tretinoin] results in decreased expression of SERPINB1A mRNA (PMID 36189433)
- [mono-(2-ethylhexyl)phthalate co-treated with Tretinoin] results in decreased expression of SERPINB1B mRNA (PMID 36189433)
- [monoethyl phthalate co-treated with mono-(2-ethylhexyl)phthalate co-treated with monobutyl phthalate co-treated with monoisononylphthalate co-treated with mono-isobutyl phthalate co-treated with mono-benzyl phthalate] affects the expression of SERPINE2 mRNA (PMID 39752319)
- [mono-(2-ethylhexyl)phthalate co-treated with Tretinoin] results in decreased expression of SERTM1 mRNA (PMID 36189433)
- [mono-(2-ethylhexyl)phthalate co-treated with Tretinoin] results in increased expression of SERTM2 mRNA (PMID 36189433)
- [monoethyl phthalate co-treated with mono-(2-ethylhexyl)phthalate co-treated with monobutyl phthalate co-treated with monoisononylphthalate co-treated with mono-isobutyl phthalate co-treated with mono-benzyl phthalate] affects the expression of SESN3 mRNA (PMID 39752319)
- [mono-(2-ethylhexyl)phthalate co-treated with Tretinoin] results in decreased expression of SEZ6 mRNA (PMID 36189433)
- [mono-(2-ethylhexyl)phthalate co-treated with Tretinoin] results in decreased expression of SFN mRNA (PMID 36189433)
- [mono-(2-ethylhexyl)phthalate co-treated with Tretinoin] results in increased expression of SFTPC mRNA (PMID 36189433)
- [mono-(2-ethylhexyl)phthalate co-treated with Tretinoin] results in decreased expression of SGCD mRNA (PMID 36189433)
- [mono-(2-ethylhexyl)phthalate co-treated with Tretinoin] results in decreased expression of SGCG mRNA (PMID 36189433)
- [monoethyl phthalate co-treated with mono-(2-ethylhexyl)phthalate co-treated with monobutyl phthalate co-treated with monoisononylphthalate co-treated with mono-isobutyl phthalate co-treated with mono-benzyl phthalate] affects the expression of SGO1 mRNA (PMID 39752319)
- [monoethyl phthalate co-treated with mono-(2-ethylhexyl)phthalate co-treated with monobutyl phthalate co-treated with monoisononylphthalate co-treated with mono-isobutyl phthalate co-treated with mono-benzyl phthalate] affects the expression of SGO2A mRNA (PMID 39752319)
- [mono-(2-ethylhexyl)phthalate co-treated with Tretinoin] results in decreased expression of SGPP2 mRNA (PMID 36189433)
- [mono-(2-ethylhexyl)phthalate co-treated with Tretinoin] results in increased expression of SH2D2A mRNA (PMID 36189433)
- [mono-(2-ethylhexyl)phthalate co-treated with Tretinoin] results in decreased expression of SH3BGR mRNA (PMID 36189433)
- [monoethyl phthalate co-treated with mono-(2-ethylhexyl)phthalate co-treated with monobutyl phthalate co-treated with monoisononylphthalate co-treated with mono-isobutyl phthalate co-treated with mono-benzyl phthalate] affects the expression of SH3BGR mRNA (PMID 39752319)
- [mono-(2-ethylhexyl)phthalate co-treated with Tretinoin] results in increased expression of SH3BP5 mRNA (PMID 36189433)
- [monoethyl phthalate co-treated with mono-(2-ethylhexyl)phthalate co-treated with monobutyl phthalate co-treated with monoisononylphthalate co-treated with mono-isobutyl phthalate co-treated with mono-benzyl phthalate] affects the expression of SH3BP5 mRNA (PMID 39752319)
- [mono-(2-ethylhexyl)phthalate co-treated with Tretinoin] results in decreased expression of SH3RF2 mRNA (PMID 36189433)
- [mono-(2-ethylhexyl)phthalate co-treated with Tretinoin] results in increased expression of SHBG mRNA (PMID 36189433)
- [mono-(2-ethylhexyl)phthalate co-treated with Tretinoin] results in decreased expression of SHC3 mRNA (PMID 36189433)
- [mono-(2-ethylhexyl)phthalate co-treated with Tretinoin] results in increased expression of SHISA3 mRNA (PMID 36189433)
- [mono-(2-ethylhexyl)phthalate co-treated with Tretinoin] results in decreased expression of SHISA6 mRNA (PMID 36189433)
- [mono-(2-ethylhexyl)phthalate co-treated with Tretinoin] results in increased expression of SHISA9 mRNA (PMID 36189433)
- [mono-(2-ethylhexyl)phthalate co-treated with Tretinoin] results in decreased expression of SIDT1 mRNA (PMID 36189433)
- [mono-(2-ethylhexyl)phthalate co-treated with Tretinoin] results in decreased expression of SKOR1 mRNA (PMID 36189433)
- [monoethyl phthalate co-treated with mono-(2-ethylhexyl)phthalate co-treated with mono-isobutyl phthalate co-treated with monoisononylphthalate co-treated with mono-benzyl phthalate] results in decreased expression of SKP2 mRNA (PMID 31884101)
- [mono-(2-ethylhexyl)phthalate co-treated with Tretinoin] results in decreased expression of SLC12A1 mRNA (PMID 36189433)
- [monoethyl phthalate co-treated with mono-(2-ethylhexyl)phthalate co-treated with monobutyl phthalate co-treated with monoisononylphthalate co-treated with mono-isobutyl phthalate co-treated with mono-benzyl phthalate] affects the expression of SLC12A7 mRNA (PMID 39752319)
- [mono-(2-ethylhexyl)phthalate co-treated with Tretinoin] results in decreased expression of SLC13A2 mRNA (PMID 36189433)
- [mono-(2-ethylhexyl)phthalate co-treated with Tretinoin] results in decreased expression of SLC13A2OS mRNA (PMID 36189433)
- [mono-(2-ethylhexyl)phthalate co-treated with Tretinoin] results in increased expression of SLC16A10 mRNA (PMID 36189433)
- [mono-(2-ethylhexyl)phthalate co-treated with Tretinoin] results in increased expression of SLC16A5 mRNA (PMID 36189433)
- [mono-(2-ethylhexyl)phthalate co-treated with Tretinoin] results in increased expression of SLC16A8 mRNA (PMID 36189433)
- [mono-(2-ethylhexyl)phthalate co-treated with Tretinoin] results in increased expression of SLC22A4 mRNA (PMID 36189433)
- [mono-(2-ethylhexyl)phthalate co-treated with Tretinoin] results in increased expression of SLC25A34 mRNA (PMID 36189433)
- [mono-(2-ethylhexyl)phthalate co-treated with Tretinoin] results in decreased expression of SLC25A45 mRNA (PMID 36189433)
- [mono-(2-ethylhexyl)phthalate co-treated with Tretinoin] results in decreased expression of SLC25A48 mRNA (PMID 36189433)
- [mono-(2-ethylhexyl)phthalate co-treated with Tretinoin] results in decreased expression of SLC26A5 mRNA (PMID 36189433)
- [mono-(2-ethylhexyl)phthalate co-treated with Tretinoin] results in increased expression of SLC27A2 mRNA (PMID 36189433)
- [mono-(2-ethylhexyl)phthalate co-treated with Tretinoin] results in increased expression of SLC2A12 mRNA (PMID 36189433)
- [monoethyl phthalate co-treated with mono-(2-ethylhexyl)phthalate co-treated with monobutyl phthalate co-treated with monoisononylphthalate co-treated with mono-isobutyl phthalate co-treated with mono-benzyl phthalate] affects the expression of SLC30A4 mRNA (PMID 39752319)
- [mono-(2-ethylhexyl)phthalate co-treated with Tretinoin] results in decreased expression of SLC32A1 mRNA (PMID 36189433)
- [mono-(2-ethylhexyl)phthalate co-treated with Tretinoin] results in decreased expression of SLC34A2 mRNA (PMID 36189433)
- [mono-(2-ethylhexyl)phthalate co-treated with Tretinoin] results in decreased expression of SLC35F1 mRNA (PMID 36189433)
- [monoethyl phthalate co-treated with mono-(2-ethylhexyl)phthalate co-treated with monobutyl phthalate co-treated with monoisononylphthalate co-treated with mono-isobutyl phthalate co-treated with mono-benzyl phthalate] affects the expression of SLC38A5 mRNA (PMID 39752319)
- [mono-(2-ethylhexyl)phthalate co-treated with Tretinoin] results in increased expression of SLC44A3 mRNA (PMID 36189433)
- [mono-(2-ethylhexyl)phthalate co-treated with Tretinoin] results in increased expression of SLC45A4 mRNA (PMID 36189433)
- [mono-(2-ethylhexyl)phthalate co-treated with Tretinoin] results in increased expression of SLC52A3 mRNA (PMID 36189433)
- [monoethyl phthalate co-treated with mono-(2-ethylhexyl)phthalate co-treated with monobutyl phthalate co-treated with monoisononylphthalate co-treated with mono-isobutyl phthalate co-treated with mono-benzyl phthalate] affects the expression of SLC5A4B mRNA (PMID 39752319)
- [mono-(2-ethylhexyl)phthalate co-treated with Tretinoin] results in increased expression of SLC6A14 mRNA (PMID 36189433)
- [mono-(2-ethylhexyl)phthalate co-treated with Tretinoin] results in decreased expression of SLC6A15 mRNA (PMID 36189433)
- [mono-(2-ethylhexyl)phthalate co-treated with Tretinoin] results in increased expression of SLC6A4 mRNA (PMID 36189433)
- [monoethyl phthalate co-treated with mono-(2-ethylhexyl)phthalate co-treated with monobutyl phthalate co-treated with monoisononylphthalate co-treated with mono-isobutyl phthalate co-treated with mono-benzyl phthalate] affects the expression of SLC6A6 mRNA (PMID 39752319)
- [mono-(2-ethylhexyl)phthalate co-treated with Tretinoin] results in decreased expression of SLC7A10 mRNA (PMID 36189433)
- ferrostatin-1 inhibits the reaction [mono-(2-ethylhexyl)phthalate results in increased expression of SLC7A11 protein] (PMID 34863575)
- [mono-(2-ethylhexyl)phthalate co-treated with Tretinoin] results in increased expression of SLC7A3 mRNA (PMID 36189433)
- [monoethyl phthalate co-treated with mono-(2-ethylhexyl)phthalate co-treated with monobutyl phthalate co-treated with monoisononylphthalate co-treated with mono-isobutyl phthalate co-treated with mono-benzyl phthalate] affects the expression of SLC7A8 mRNA (PMID 39752319)
- [mono-(2-ethylhexyl)phthalate co-treated with Tretinoin] results in increased expression of SLC8B1 mRNA (PMID 36189433)
- [mono-(2-ethylhexyl)phthalate co-treated with Tretinoin] results in increased expression of SLC9A2 mRNA (PMID 36189433)
- [mono-(2-ethylhexyl)phthalate co-treated with Tretinoin] results in decreased expression of SLC9A3 mRNA (PMID 36189433)
- [mono-(2-ethylhexyl)phthalate co-treated with Tretinoin] results in decreased expression of SLC9A4 mRNA (PMID 36189433)
- [mono-(2-ethylhexyl)phthalate co-treated with Tretinoin] results in decreased expression of SLC9A9 mRNA (PMID 36189433)
- [mono-(2-ethylhexyl)phthalate co-treated with Tretinoin] results in increased expression of SLCO2B1 mRNA (PMID 36189433)
- [mono-(2-ethylhexyl)phthalate co-treated with Tretinoin] results in increased expression of SLITRK1 mRNA (PMID 36189433)
- [mono-(2-ethylhexyl)phthalate co-treated with Tretinoin] results in decreased expression of SLITRK2 mRNA (PMID 36189433)
- [mono-(2-ethylhexyl)phthalate co-treated with Tretinoin] results in increased expression of SLITRK4 mRNA (PMID 36189433)
- [mono-(2-ethylhexyl)phthalate co-treated with Tretinoin] results in decreased expression of SLITRK5 mRNA (PMID 36189433)
- [mono-(2-ethylhexyl)phthalate co-treated with Tretinoin] results in increased expression of SMC1B mRNA (PMID 36189433)
- [monoethyl phthalate co-treated with mono-(2-ethylhexyl)phthalate co-treated with monobutyl phthalate co-treated with monoisononylphthalate co-treated with mono-isobutyl phthalate co-treated with mono-benzyl phthalate] affects the expression of SMOC2 mRNA (PMID 39752319)
- [mono-(2-ethylhexyl)phthalate co-treated with Tretinoin] results in decreased expression of SNAP25 mRNA (PMID 36189433)
- [mono-(2-ethylhexyl)phthalate co-treated with Tretinoin] results in increased expression of SNTB1 mRNA (PMID 36189433)
- [monoethyl phthalate co-treated with mono-(2-ethylhexyl)phthalate co-treated with monobutyl phthalate co-treated with monoisononylphthalate co-treated with mono-isobutyl phthalate co-treated with mono-benzyl phthalate] affects the expression of SOBP mRNA (PMID 39752319)
- [mono-(2-ethylhexyl)phthalate co-treated with Tretinoin] results in decreased expression of SOCS2 mRNA (PMID 36189433)
- Acetylcysteine affects the reaction [mono-(2-ethylhexyl)phthalate affects the activity of SOD1 protein] (PMID 23077170)
- Acetylcysteine inhibits the reaction [mono-(2-ethylhexyl)phthalate results in decreased expression of SOD1 protein] (PMID 23077170)
- Acetylcysteine inhibits the reaction [mono-(2-ethylhexyl)phthalate results in increased expression of SOD1 protein] (PMID 37692514)
- Melatonin inhibits the reaction [mono-(2-ethylhexyl)phthalate results in increased expression of SOD1 mRNA] (PMID 37975621)
- Melatonin inhibits the reaction [mono-(2-ethylhexyl)phthalate results in increased expression of SOD1 protein] (PMID 37975621)
- mono-(2-ethylhexyl)phthalate results in decreased expression of and affects the activity of SOD1 protein (PMID 23077170)
- [mono-(2-ethylhexyl)phthalate co-treated with Tretinoin] results in increased expression of SOHLH2 mRNA (PMID 36189433)
- [mono-(2-ethylhexyl)phthalate co-treated with Tretinoin] results in decreased expression of SOSTDC1 mRNA (PMID 36189433)
- [mono-(2-ethylhexyl)phthalate co-treated with Tretinoin] results in increased expression of SOWAHD mRNA (PMID 36189433)
- [mono-(2-ethylhexyl)phthalate co-treated with Tretinoin] results in increased expression of SOX2OT mRNA (PMID 36189433)
- [mono-(2-ethylhexyl)phthalate co-treated with Tretinoin] results in increased expression of SOX3 mRNA (PMID 36189433)
- [monoethyl phthalate co-treated with mono-(2-ethylhexyl)phthalate co-treated with monobutyl phthalate co-treated with monoisononylphthalate co-treated with mono-isobutyl phthalate co-treated with mono-benzyl phthalate] affects the expression of SOX4 mRNA (PMID 39752319)
- [mono-(2-ethylhexyl)phthalate co-treated with Tretinoin] results in increased expression of SOX7 mRNA (PMID 36189433)
- [mono-(2-ethylhexyl)phthalate co-treated with Tretinoin] results in increased expression of SOX9 mRNA (PMID 36189433)
- [monobutyl phthalate co-treated with mono-benzyl phthalate co-treated with mono-(2-ethylhexyl)phthalate co-treated with monoisononylphthalate] results in increased expression of SOX9 mRNA (PMID 31015488)
- [mono-(2-ethylhexyl)phthalate co-treated with Tretinoin] results in decreased expression of SPATA21 mRNA (PMID 36189433)
- [monoethyl phthalate co-treated with mono-(2-ethylhexyl)phthalate co-treated with monobutyl phthalate co-treated with monoisononylphthalate co-treated with mono-isobutyl phthalate co-treated with mono-benzyl phthalate] affects the expression of SPC25 mRNA (PMID 39752319)
- [mono-(2-ethylhexyl)phthalate co-treated with Tretinoin] results in increased expression of SPIC mRNA (PMID 36189433)
- [mono-(2-ethylhexyl)phthalate co-treated with Tretinoin] results in decreased expression of SPN mRNA (PMID 36189433)
- [mono-(2-ethylhexyl)phthalate co-treated with Tretinoin] results in decreased expression of SPOCD1 mRNA (PMID 36189433)
- [mono-(2-ethylhexyl)phthalate co-treated with Tretinoin] results in increased expression of SPON2 mRNA (PMID 36189433)
- [mono-(2-ethylhexyl)phthalate co-treated with Tretinoin] results in increased expression of SPRY4 mRNA (PMID 36189433)
- [mono-(2-ethylhexyl)phthalate co-treated with Tretinoin] results in decreased expression of SPSB1 mRNA (PMID 36189433)
- [mono-(2-ethylhexyl)phthalate co-treated with Tretinoin] results in decreased expression of SPTA1 mRNA (PMID 36189433)
- [mono-(2-ethylhexyl)phthalate co-treated with Tretinoin] results in decreased expression of SPTBN5 mRNA (PMID 36189433)
- [Genistein co-treated with mono-(2-ethylhexyl)phthalate] affects the expression of SREBF1 mRNA (PMID 27181934)
- [monoethyl phthalate co-treated with mono-(2-ethylhexyl)phthalate co-treated with monobutyl phthalate co-treated with monoisononylphthalate co-treated with mono-isobutyl phthalate co-treated with mono-benzyl phthalate] affects the expression of SRGAP3 mRNA (PMID 39752319)
- [monoethyl phthalate co-treated with mono-(2-ethylhexyl)phthalate co-treated with monobutyl phthalate co-treated with monoisononylphthalate co-treated with mono-isobutyl phthalate co-treated with mono-benzyl phthalate] affects the expression of SRSF5 mRNA (PMID 39752319)
- [monoethyl phthalate co-treated with mono-(2-ethylhexyl)phthalate co-treated with monobutyl phthalate co-treated with monoisononylphthalate co-treated with mono-isobutyl phthalate co-treated with mono-benzyl phthalate] affects the expression of SRSF6 mRNA (PMID 39752319)
- [monoethyl phthalate co-treated with mono-(2-ethylhexyl)phthalate co-treated with monobutyl phthalate co-treated with monoisononylphthalate co-treated with mono-isobutyl phthalate co-treated with mono-benzyl phthalate] affects the expression of SSBP3 mRNA (PMID 39752319)
- [mono-(2-ethylhexyl)phthalate co-treated with Tretinoin] results in decreased expression of SSPO mRNA (PMID 36189433)
- [mono-(2-ethylhexyl)phthalate co-treated with Tretinoin] results in decreased expression of SSTR3 mRNA (PMID 36189433)
- [mono-(2-ethylhexyl)phthalate co-treated with Tretinoin] results in increased expression of ST6GALNAC3 mRNA (PMID 36189433)
- [mono-(2-ethylhexyl)phthalate co-treated with Tretinoin] results in decreased expression of ST8SIA5 mRNA (PMID 36189433)
- [mono-(2-ethylhexyl)phthalate co-treated with Tretinoin] results in increased expression of ST8SIA6 mRNA (PMID 36189433)
- [mono-(2-ethylhexyl)phthalate co-treated with Tretinoin] results in increased expression of STAC2 mRNA (PMID 36189433)
- Acetylcysteine inhibits the reaction [mono-(2-ethylhexyl)phthalate results in increased expression of STAR protein] (PMID 30648648)
- Colforsin inhibits the reaction [[monobutyl phthalate co-treated with mono-benzyl phthalate co-treated with mono-(2-ethylhexyl)phthalate co-treated with monoisononylphthalate] results in decreased expression of STAR mRNA] (PMID 31015488)
- Genistein promotes the reaction [mono-(2-ethylhexyl)phthalate results in increased expression of STAR mRNA] (PMID 27181934)
- mono-(2-ethylhexyl)phthalate inhibits the reaction [8-Bromo Cyclic Adenosine Monophosphate results in increased expression of STAR mRNA] (PMID 34768887)
- [monobutyl phthalate co-treated with mono-benzyl phthalate co-treated with mono-(2-ethylhexyl)phthalate co-treated with monoisononylphthalate] results in decreased expression of STAR mRNA (PMID 31015488)
- [monoethyl phthalate co-treated with mono-(2-ethylhexyl)phthalate co-treated with monobutyl phthalate co-treated with monoisononylphthalate co-treated with mono-isobutyl phthalate co-treated with mono-benzyl phthalate] results in increased expression of STAR mRNA (PMID 39150890)
- [monoethyl phthalate co-treated with mono-(2-ethylhexyl)phthalate co-treated with mono-isobutyl phthalate co-treated with monoisononylphthalate co-treated with mono-benzyl phthalate] results in increased expression of STAR mRNA (PMID 31884101)
- [mono-(2-ethylhexyl)phthalate co-treated with Tretinoin] results in decreased expression of STC2 mRNA (PMID 36189433)
- [mono-(2-ethylhexyl)phthalate co-treated with Tretinoin] results in decreased expression of STEAP4 mRNA (PMID 36189433)
- [mono-(2-ethylhexyl)phthalate co-treated with Tretinoin] results in increased expression of STIM1 mRNA (PMID 36189433)
- [mono-(2-ethylhexyl)phthalate co-treated with Tretinoin] results in decreased expression of STK32A mRNA (PMID 36189433)
- [mono-(2-ethylhexyl)phthalate co-treated with Tretinoin] results in increased expression of STK32C mRNA (PMID 36189433)
- [mono-(2-ethylhexyl)phthalate co-treated with Tretinoin] results in increased expression of STMN2 mRNA (PMID 36189433)
- [mono-(2-ethylhexyl)phthalate co-treated with Tretinoin] results in decreased expression of STMN4 mRNA (PMID 36189433)
- [mono-(2-ethylhexyl)phthalate co-treated with Genistein] results in increased expression of STRA8 mRNA (PMID 34942354)
- [mono-(2-ethylhexyl)phthalate co-treated with Tretinoin] results in increased expression of STRA8 mRNA (PMID 36189433)
- [mono-(2-ethylhexyl)phthalate co-treated with Tretinoin] results in decreased expression of STRC mRNA (PMID 36189433)
- [mono-(2-ethylhexyl)phthalate co-treated with Tretinoin] results in decreased expression of STRIP2 mRNA (PMID 36189433)
- [monoethyl phthalate co-treated with mono-(2-ethylhexyl)phthalate co-treated with monobutyl phthalate co-treated with monoisononylphthalate co-treated with mono-isobutyl phthalate co-treated with mono-benzyl phthalate] affects the expression of STXBP6 mRNA (PMID 39752319)
- [monoethyl phthalate co-treated with mono-(2-ethylhexyl)phthalate co-treated with monobutyl phthalate co-treated with monoisononylphthalate co-treated with mono-isobutyl phthalate co-treated with mono-benzyl phthalate] affects the expression of SULF2 mRNA (PMID 39752319)
